RS 17053
Homo sapiens, Comparative Toxicogenomics Database, MeSH C099495

RS 17053 binds to protein:
- ADRA1D (PMID 15493479)
